MNXR160806: Phosphatidylinositol-4-phosphate 5-phosphatase (16:1(9Z)/16:1(9Z))

Reaction: 1-Phosphatidyl-1D-myo-inositol 4,5-bisphosphate(16:1(9Z)/16:1(9Z)) + H2O = 1-Phosphatidyl-1D-myo-inositol 4-phosphate(16:1(9Z)/16:1(9Z)) + phosphate
Not balanced or not checked.
Compounds:
- 1-Phosphatidyl-1D-myo-inositol 4,5-bisphosphate(16:1(9Z)/16:1(9Z)) (MNXM1093650; biggM:pail45p161)
- H2O (WATER; mnx:WATER), H2O, charge 0, SMILES [H]O[H]
- 1-Phosphatidyl-1D-myo-inositol 4-phosphate(16:1(9Z)/16:1(9Z)) (MNXM1093668; biggM:pail4p161)
- phosphate (MNXM9; chebi:43474), HO4P, charge -2, SMILES [H]OP(=O)([O-])[O-]

The same reaction in each source database:
- BiGG PIP5P_HDE_HDE_c (Phosphatidylinositol-4-phosphate 5-phosphatase (16:1(9Z)/16:1(9Z))): Phosphate + 1-Phosphatidyl-1D-myo-inositol 4-phosphate(16:1(9Z)/16:1(9Z)) = H2O H2O + 1-Phosphatidyl-1D-myo-inositol 4,5-bisphosphate(16:1(9Z)/16:1(9Z))
